Pathway figure: Schematic model of the role of tumor-derived extracellular vesicle (TEV) and CD300a in tumor immunity
Paper: Tumor-derived extracellular vesicles regulate tumor-infiltrating regulatory T cells via the inhibitory immunoreceptor CD300a. Yuta Nakazawa, et al. eLife. 2021;10:e61999. PMC8577836, F7
Candidate Homo sapiens genes, from OCR of the figure and alias matching: CD300A, TLR3, IRF3

Caption: RNA-containing TEV is incorporated into the endosomes in dendritic cells (DCs), where phosphatidylserine (PS) on TEV binds to CD300a and inhibits the TLR3–TRIF–IRF3 signaling pathway initiated by TEV-derived RNA binding to TLR3, resulting in the decrease in interferon-β (IFN-β) production by DCs and the number of tumor-infiltrating Treg cells. The Treg cells regulate tumor development.
